YIL108W (SGD:S000001370)
Organism: Saccharomyces cerevisiae S288C
Type: Gene Ontology causal activity model

Annotated activities:
- YIL108W has no recorded biological process [GO_REF:0000015]
- YIL108W has zinc ion binding [PMID 30358795]
Other statements:
- YIL108W (located in cytoplasm) [PMID 22842922]